Synthesis Pathway of GDCNF-11 adapted from
PROTACs in cancer therapy: targeted degradation of GPX4, PARP and epigenetic regulators. Sunny Periyasamy, et al. J Enzyme Inhib Med Chem. 2026 Mar 26;41(1). PMC13084866, S6

Synthesis Pathway of GDCNF-11 adapted from.118
